Pathway figure: RAS Proteins and Their Regulators in Human Disease
Paper: RAS Proteins and Their Regulators in Human Disease. Dhirendra K. Simanshu, et al. Cell. ;170(1):17-33. PMC5555610, Figure 2
Text mining of the figure suggests these Homo sapiens genes: CBL, RAPGEF1, RAPGEF2, SOS1, RASGRP1, RASGRP3, RASGRP2, RASGRP4, DAB2IP, MRAS, SYNGAP1, NRAS, RASAL3, KRAS, RASAL1, RASAL2, RRAS, RRAS2, RASA3, RASA1, RASA2, RALGDS, ARAF, BRAF, RAF1, RGL3, RGL2, PIK3CG, PIK3CD, PIK3CA, KSR1, KSR2, MAP2K1, MAPK13, MAPK1, RPS6KA2, RPS6KA3, RPS6KA1, JUN, FOS, ETS1, ETS2, ELK1, DUSP16

Caption: Genes highlighted in pink are frequently deleted in human cancers and RASopathies, as described in the text. Genes in green are frequently activated by mutation. This pathway is a simplified version of the pathways illustrated on http://www.cancer.gov compiled by the RAS Initiative and the RAS research community.
